Caption: A depiction of the disease features of the ceRNA network-involved pathway. Proteins encoded by risk genes concerning inflammation, hyperresponsiveness, and remodeling and related complexes are indicated in orange, green, and blue respectively, while those in red character represented encoding genes indicate the ceRNA regulation-containing genes with regulatory SNPs. Yellow represents the significant elements related to all disease features in a pathway.
Paper: Multiplex-Heterogeneous Network-Based Capturing Potential SNP “Switches” of Pathways Associating With Diverse Disease Characteristics of Asthma. Ming-Yu Ran, et al. Front Cell Dev Biol. 2021;9:744932. PMC8712737, F4
Pathway figure: Multiplex-Heterogeneous Network-Based Capturing Potential SNP “Switches” of Pathways Associating With Diverse Disease Characteristics of Asthma
